BNIP3L (Homo sapiens): relations recorded in PhosphoSitePlus

BNIP3L has its phosphorylation controlled by ULK1 [PMID 28442745, 34654847].